MNXR182501: RXNQT-4365.c.araexp.CPD-7875_TETRADECANOYL-COA

Reaction: tetradecanoyl-CoA (MNXM1104283) + NADPH (MNXM738702) = tetradecan-1-ol (MNXM33011) + NADP(+) (MNXM5) + CoA (MNXM727276)
Not balanced or not checked.
Compounds:
- tetradecanoyl-CoA (MNXM1104283; chebi:57385), C35H58N7O17P3S, charge -4, SMILES CCCCCCCCCCCCCC(=O)SCCNC(=O)CCNC(=O)[C@H](O)C(C)(C)COP(=O)([O-])OP(=O)([O-])OC[C@H]1O[C@@H](N2C=NC3=C2N=CN=C3N)[C@H](O)[C@@H]1OP(=O)([O-])[O-]
- NADPH (MNXM738702; chebi:57783), C21H26N7O17P3, charge -4, SMILES NC(=O)C1=CN([C@@H]2O[C@H](COP(=O)([O-])OP(=O)([O-])OC[C@H]3O[C@@H](N4C=NC5=C4N=CN=C5N)[C@H](OP(=O)([O-])[O-])[C@@H]3O)[C@@H](O)[C@H]2O)C=CC1
- tetradecan-1-ol (MNXM33011; chebi:77417), C14H30O, charge 0, SMILES CCCCCCCCCCCCCCO
- NADP(+) (MNXM5; chebi:58349), C21H25N7O17P3, charge -3, SMILES NC(=O)C1=CC=C[N+]([C@@H]2O[C@H](COP(=O)([O-])OP(=O)([O-])OC[C@H]3O[C@@H](N4C=NC5=C4N=CN=C5N)[C@H](OP(=O)([O-])[O-])[C@@H]3O)[C@@H](O)[C@H]2O)=C1
- CoA (MNXM727276; chebi:57287), C21H32N7O16P3S, charge -4, SMILES CC(C)(COP(=O)([O-])OP(=O)([O-])OC[C@H]1O[C@@H](N2C=NC3=C2N=CN=C3N)[C@H](O)[C@@H]1OP(=O)([O-])[O-])[C@@H](O)C(=O)NCCC(=O)NCCS
EC numbers: 1.2.1.-

The same reaction in each source database:
- ModelSEED rxn37854 (RXNQT-4365.c.araexp.CPD-7875_TETRADECANOYL-COA): NADPH + 3 H+ + Myristoyl-CoA = NADP + CoA + 1-tetradecanol
